RHEA:39867: 3-O-[Rib-ol-P-3-beta-D-GalNAc-(1->3)-beta-D-GlcNAc-(1->4)-(O-6-P-alpha-D-Man)]-Thr-[protein] + CDP-L-ribitol = 3-O-[Rib-ol-P-Rib-ol-P-3-beta-D-GalNAc-(1->3)-beta-D-GlcNAc-(1->4)-(O-6-P-alpha-D-Man)]-Thr-[protein] + CMP + H(+)

Left side:
- 3-O-[Rib-ol-P-3-beta-D-GalNAc-(1->3)-beta-D-GlcNAc-(1->4)-(O-6-P-alpha-D-Man)]-Thr-[protein]: GENERIC:17480; reactive part 3-O-[D-ribitylphospho-3-N-acetyl-beta-D-galactosaminyl-(1->3)-N-acetyl-beta-D-glucosaminyl-(1->4)-O-6-phospho-alpha-D-mannosyl]-L-threonine residue (CHEBI:177331)
- CDP-L-ribitol [CDP-ribitol(2−)]: CHEBI:57608; formula C14H23N3O15P2, charge -2; SMILES Nc1ccn([C@@H]2O[C@H](COP(=O)([O-])OP(=O)([O-])OC[C@@H](O)[C@@H](O)[C@@H](O)CO)[C@@H](O)[C@H]2O)c(=O)n1
Right side:
- 3-O-[Rib-ol-P-Rib-ol-P-3-beta-D-GalNAc-(1->3)-beta-D-GlcNAc-(1->4)-(O-6-P-alpha-D-Man)]-Thr-[protein]: GENERIC:15021; reactive part 3-O-[(D-ribitylphospho)2-3-N-acetyl-beta-D-galactosaminyl-(1->3)-N-acetyl-beta-D-glucosaminyl-(1->4)-O-6-phospho-alpha-D-mannosyl]-L-threonine residue (CHEBI:142403)
- CMP [cytidine 5'-monophosphate(2−)]: CHEBI:60377; formula C9H12N3O8P, charge -2; SMILES Nc1ccn([C@@H]2O[C@H](COP(=O)([O-])[O-])[C@@H](O)[C@H]2O)c(=O)n1
- H(+) [hydron]: CHEBI:15378; formula H, charge 1; SMILES [H+]
Reaction SMILES (left to right): *N[C@H](C(*)=O)[C@@H](C)O[C@H]1O[C@H](COP(=O)([O-])[O-])[C@@H](O[C@@H]2O[C@H](CO)[C@@H](O)[C@H](O[C@@H]3O[C@H](CO)[C@H](O)[C@H](OP(=O)([O-])OC[C@@H](O)[C@@H](O)[C@@H](O)CO)[C@H]3NC(C)=O)[C@H]2NC(C)=O)[C@H](O)[C@@H]1O.NC1=NC(=O)N([C@@H]2O[C@H](COP(=O)([O-])OP(=O)([O-])OC[C@@H](O)[C@@H](O)[C@@H](O)CO)[C@@H](O)[C@H]2O)C=C1>>*N[C@H](C(*)=O)[C@@H](C)O[C@H]1O[C@H](COP(=O)([O-])[O-])[C@@H](O[C@@H]2O[C@H](CO)[C@@H](O)[C@H](O[C@@H]3O[C@H](CO)[C@H](O)[C@H](OP(=O)([O-])OC[C@@H](O)[C@@H](O)[C@@H](O)COP(=O)([O-])OC[C@@H](O)[C@@H](O)[C@@H](O)CO)[C@H]3NC(C)=O)[C@H]2NC(C)=O)[C@H](O)[C@@H]1O.NC1=NC(=O)N([C@@H]2O[C@H](COP(=O)([O-])[O-])[C@@H](O)[C@H]2O)C=C1.[H+]
Status: approved, chemically balanced.
Cross-references: MetaCyc RXN-19401; KEGG R12295

Enzymes curated in Swiss-Prot (2 proteins, 2 organisms):
- Homo sapiens (Human): FKRP, Ribitol 5-phosphate transferase FKRP (Q9H9S5; physiological direction left-to-right; experimental; PMID:26923585, PMID:29477842, PMID:31949166)
- Mus musculus (Mouse): Fkrp, Ribitol 5-phosphate transferase FKRP (Q8CG64; physiological direction left-to-right; experimental; PMID:26923585)

Literature: PMID:26923585
